CENPI: pathway-derived functional interactions
Reactome functional interaction network. Organism: Homo sapiens.

CENPI is acted on by [catalysis, same complex, shared input] PLK1.
CENPI is acted on by [catalysis] CCNB1, CCNB2, CDK1, ESPL1.
CENPI is functionally linked, without direction, to [same complex, same reaction, shared input] CDC42, DIAPH2.
CENPI is functionally linked, without direction, to [same complex, shared input] AHCTF1, AURKB, B9D2, BIRC5, BUB1, BUB1B, BUB3, CDC20, CDCA5, CDCA8, CENPA, CENPC, CENPE, CENPF, CENPH, CENPK, CENPL, CENPM, CENPN, CENPO, CENPP, CENPQ, CENPS, CENPT, CENPU, CKAP5, CLASP1, CLASP2, CLIP1, DSN1, DYNC1H1, DYNC1I1, DYNC1I2, DYNC1LI1, DYNC1LI2, DYNLL1, DYNLL2, EML4, ERCC6L, H4C1, HJURP, INCENP, ITGB3BP, KIF18A, KIF2A, KIF2B, KIF2C, KNL1, KNTC1, MAD1L1, MAD2L1, MAPRE1, MIS12, MIS18A, MIS18BP1, NDC80, NDE1, NDEL1, NPM1, NSL1, NUDC, NUF2, NUP107, NUP133, NUP160, NUP37, NUP43, NUP85, NUP98, OIP5, PAFAH1B1, PDS5A, PDS5B, PMF1, PPP1CC, RAD21, RANBP2, RANGAP1, RBBP4, RBBP7, RCC2, RPS27, RSF1, RUVBL1, SEC13, SEH1L, SGO1, SGO2, SKA1, SKA2, SMARCA5, SMC1A, SMC3, SPC24, SPC25, SPDL1, STAG1, STAG2, TAOK1, WAPL, XPO1, ZW10, ZWILCH, ZWINT.
CENPI is functionally linked, without direction, to [same complex] CENPW, CENPX.